EC 3.1.4.1: phosphodiesterase I (BRENDA) (part 11 of 11)
Reaction: [nucleotide]n + H2O = [nucleotide]m + Nucleotide

Names used:
- overview on nomenclature and synonyms; Mammalia [Bollen 2000]
- the enzyme belongs to a family of enzymes with nucleoside triphosphate pyrophophohydrolase, NTPPPH, activity; Homo sapiens [Patel 2009]
- tyrosyl DNA phosphodiesterase 1 is a member of phospholipase D, PLD, superfamily; Leishmania donovani [Banerjee 2010]
- 5' nucleotide phosphodiesterase/alkaline phosphodiesterase I; Mus musculus, Homo sapiens [Belli 1993, Belli 1994]
- 5'-NPDase; Mus musculus [Fukazawa 1985]
- 5'-PDase; Aspergillus niger [Chohnan 1994]
- 5'-PDE; Hordeum vulgare [Wang 1993]
- 5'NPDE (5'-nucleotide phosphodiesterase/alkaline phosphodiesterase); Homo sapiens [Belli 1994]
- alkaline phosphodiesterase; Bos taurus, Avena sativa, Nicotiana tabacum, Flammulina velutipes [Kanno 1989, Udvardy 1970, Wilson 1975, Kurosawa 1984]
- alkaline phosphodiesterase (alkaline phosphodiesterase I); Bos taurus, Homo sapiens, Rattus norvegicus [Maruyama 1993a, Maruyama 1993b, Belli 1994, Stefanovic 1995]
- Ap3A (Ap4A) hydrolase; Homo sapiens [Luthje 1985]
- autotaxin; Mammalia [Bollen 2000]
- B10; Mammalia [Bollen 2000]
- calcium-dependent phosphodiesterase 1C; Mus musculus [Ortiz-Capisano 2009]
- cleavage/polyadenylation specificity factor; Mus musculus [Yang 2009]
- CPSF-73 (the 73 kDa subunit of cleavage/polyadenylation specificity factor); Mus musculus [Yang 2009]
- cRNPMase-5'-PDase (FS-44: bifunctional enzyme: cyclic-ribonucleotide phosphomutase-5'-phosphodiesterase); Aspergillus niger [Chohnan 1994]
- cyclic nucleotide phosphodiesterase 1; Rattus norvegicus [Cai 2011]
- cyclic-ribonucleotide phosphomutase-5'-phosphodiesterase I (FS-44: bifunctional enzyme: cyclic-ribonucleotide phosphomutase-5'-phosphodiesterase); Aspergillus niger [Chohnan 1994]
- ecto-NPPase; Rattus norvegicus [Aerts 2011]
- ecto-nucleotide pyrophosphatase/phosphodiesterase 1; Rattus norvegicus [Aerts 2011]
- ectonucleotide pyrophosphatase phosphodiesterase 1; Homo sapiens [Goldfine 2008, Santoro 2009]
- ectonucleotide pyrophosphatase/phosphodiesterase 1; Homo sapiens [Keene 2008, Takahama 2008]
- ectonucleotide pyrophosphate/phosphodiesterase-1; Mus musculus [Hatch 2009]
- ENPP-1; Homo sapiens [Santoro 2009, Takahama 2008]
- ENPP1; Mus musculus, Homo sapiens [Hatch 2009, Keene 2008, Goldfine 2008]
- exonuclease I; Beta vulgaris, Hordeum vulgare, Nicotiana tabacum, Avena sativa, Daucus carota [Wilson 1975]
- exophosphodiesterase; Hordeum vulgare [Wilson 1975]
- gp130RB13-6; Mammalia [Bollen 2000]
- liver alkaline phosphodiesterase 1; Homo sapiens [Goldfine 2008]
- liver nucleotide phosphodiesterase; Homo sapiens [Goldfine 2008]
- NPP; Xanthomonas axonopodis [Lassila 2008]
- NPP-1; Homo sapiens [Patel 2009]
- NPP/PDE (nucleotide pyrophosphatase/phosphodiesterase I); Rattus norvegicus [Lopez-Gomez 1998]
- NPP1; Homo sapiens, Bothrops atrox, Rattus norvegicus, Oryza sativa [Khan 2009, Aerts 2011, Kaneko 2011, Nadel 2014]
- NPP2; Homo sapiens [Nadel 2014]
- NPP3; Oryza sativa, Homo sapiens [Kaneko 2011, Nadel 2014]
- nucleotide phosphodiesterase; Homo sapiens, Mus musculus [Traini 2014]
- nucleotide phosphodiesterase/pyrophosphatase; Xanthomonas axonopodis [Lassila 2008]
- nucleotide pyrophosphatase/alkaline phosphodiesterase I (EC 3.6.1.9 /EC 3.1.4.1); Mus musculus [Rebbe 1991]
- nucleotide pyrophosphatase/phosphodiesterase 1; Homo sapiens, Bothrops atrox, Oryza sativa [Khan 2009, Kaneko 2011]
- nucleotide pyrophosphatase/phosphodiesterase I (EC 3.6.1.9 /EC 3.1.4.1); Rattus norvegicus [Lopez-Gomez 1998]
- nucleotide pyrophosphatase/phosphodiesterase I (membrane alkaline phosphodiesterase is the same enzyme as nucleotide pyrophosphatase); Rattus norvegicus [Stefanovic 1995]
- nucleotide pyrophosphatase/phosphodiesterase-1; Homo sapiens [Santoro 2009, Nadel 2014]
- nucleotide pyrophosphatase/phosphodiesterase-2; Homo sapiens [Nadel 2014]
- nucleotide pyrophosphatase/phosphodiesterase-3; Homo sapiens [Nadel 2014]
- PC-1; Mus musculus, Homo sapiens, Bothrops atrox [Hatch 2009, Keene 2008, Goldfine 2008, Patel 2009, Li 2010, Khan 2009]
- PC-1 (PC-1, plasma-cell differentiation antigen-1, a trifunctional enzyme, displaying a phosphodiesterase I /nucleotide pyrophosphatase activity, a protein threonine kinase activity, and a nucleotide-stimulated protein threonine phosphatase activity); Rattus norvegicus [Uriarte 1995]
- PC-1 (PC-1, plasma-cell differentiation antigen-1, membrane glycoprotein, has 5'-nucleotide phosphodiesterase and nucleotide pyrophosphatase activity); Mus musculus, Homo sapiens, Rattus norvegicus [Belli 1993, Belli 1994, Lopez-Gomez 1998, Rebbe 1991]
- PDase; Flammulina velutipes [Kurosawa 1984]
- PDE; Rattus norvegicus [Laddha 2009]
- PDE 1A; Rattus norvegicus [Giachini 2011]
- PDE I; Bos taurus, Hordeum vulgare [Hawley 1983, Hawley 1984, Wang 1993]
- PDE1; Rattus norvegicus, Bos taurus, Mus musculus, Homo sapiens [Laddha 2009, Ortiz-Capisano 2009, Shimizu 2009, Cai 2011, Bautista Nino 2015]
- PDE1A (isoform); Homo sapiens [Bautista Nino 2015]
- PDE1C; Mus musculus [Cygnar 2009]
- PDE1C (isoform); Homo sapiens [Bautista Nino 2015]
- PDE4A; Mus musculus [Cygnar 2009]
- PDEase; Homo sapiens [Sakura 1998]
- phosphodiesterase; Escherichia coli, Methanocaldococcus jannaschii, Rattus norvegicus [Kuznetsova 2005, Chen 2004, Laddha 2009]
- phosphodiesterase 1; Rattus norvegicus, Bos taurus, Homo sapiens, Bothrops atrox [Laddha 2009, Shimizu 2009, Khan 2009, Bautista Nino 2015]
- phosphodiesterase 1A; Rattus norvegicus [Giachini 2011]
- phosphodiesterase 1C; Mus musculus [Cygnar 2009]
- phosphodiesterase 1C (isoform 1C); Mus musculus [Ortiz-Capisano 2009]
- phosphonate monoester hydrolase/phosphodiesterase; Rhizobium leguminosarum [Jonas 2008]
- phosphoric diester hydrolase; Flammulina velutipes [Kurosawa 1984]
- plant exonuclease I; Beta vulgaris, Hordeum vulgare, Nicotiana tabacum, Avena sativa, Daucus carota [Wilson 1975]
- plasma cell antigen 1; Homo sapiens [Goldfine 2008]
- plasma cell membrane glycoprotein; Homo sapiens, Bothrops atrox [Keene 2008, Khan 2009]
- plasma cell membrane protein-1; Homo sapiens [Patel 2009]
- PMH; Rhizobium leguminosarum [Jonas 2008]
- RNase J1; Bacillus subtilis [Deikus 2008]
- SMPDL3A; Homo sapiens, Mus musculus [Traini 2014]
- sphingomyelin phosphodiesterase, acid-like 3A; Homo sapiens, Mus musculus [Traini 2014]
- SVPD; Crotalus atrox [Bowman 2001]
- Tdp 1; Homo sapiens [Khomenko 2016]
- TDP1; Homo sapiens, Leishmania donovani, Arabidopsis thaliana, Saccharomyces cerevisiae, Mus musculus, Rattus norvegicus, Canis lupus familiaris, Gallus gallus, Drosophila melanogaster [Interthal 2011, Perego 2011, Lebedeva 2011, Banerjee 2010, Fehr 2010, Lee 2010, Conda-Sheridan 2013, Lebedeva 2012, Lebedeva 2013, Comeaux 2014, Murai 2012, Nguyen 2012, Lv 2014, Guo 2014, Zakharenko 2015, Comeaux 2015, Li-Zhulanov 2018, Borda 2015, Cuya 2016, Rechkunova 2015, Nale 2016]
- tRNase Z; Arabidopsis thaliana [Spaeth 2007]
- tyrosyl DNA phosphodiesterase 1; Leishmania donovani [Banerjee 2010]
- tyrosyl-DNA phosphodiesterase 1; Homo sapiens, Arabidopsis thaliana, Gallus gallus, Drosophila melanogaster, Saccharomyces cerevisiae [Interthal 2011, Perego 2011, Lebedeva 2011, Fehr 2010, Lee 2010, Lebedeva 2012, Lebedeva 2013, Murai 2012, Guo 2014, Zakharenko 2015, Li-Zhulanov 2018, Rechkunova 2015]
- tyrosyl-DNA phosphodiesterase I; Homo sapiens, Saccharomyces cerevisiae, Mus musculus, Rattus norvegicus, Canis lupus familiaris, Gallus gallus, Drosophila melanogaster [Conda-Sheridan 2013, Comeaux 2014, Nguyen 2012, Lv 2014, Khomenko 2016, Comeaux 2015, Cuya 2016, Nale 2016]
- tyrosyl-DNA-phosphodiesterase I; Homo sapiens [Borda 2015]
- yfcE; Escherichia coli [Miller 2007]

References:
[Sakura 1998] Sakura, H.; Nagashima, S.; Nakashima, A.; Maeda, M. Characterization of fetal serum 5'-nucleotide phosphodiesterase: A novel function as a platelet aggregation inhibitor in fetal circulation (1998), Thromb. Res., 91, 83-89.
[Kanno 1989] Kanno, C.; Ohmura, Y.; Yanagisawa, H. Comparative study of the enzymatic properties of phosphodiesterases I from the plasma membrane of lactating bovine mammary gland and bovine milk fat globule membrane (1989), Agric. Biol. Chem., 53, 607-613.
[Fukazawa 1985] Fukazawa, H.; Suzuki, H.; Tanaka, N. A novel tumor-associated molecular species of 5'-nucleotide phosphodiesterase (1985), Biochem. Biophys. Res. Commun., 130, 1072-1077.
[Hawley 1983] Hawley, D.M.; Crisp, M.; Hodes, M.E. The synthesis of 4-methylumbelliferyl phenylphosphonate and its use in an improved method for the zymogram analysis of phosphodiesterase I (1983), Anal. Biochem., 129, 522-528.
[Hawley 1984] Hawley, D.M.; Schulz, A.R.; Hodes, M.E. A comparative kinetic analysis of six substrates widely used for the detection and quantitation of phosphodiesterase I (1984), Enzyme, 32, 105-109.
[Wang 1993] Wang, A.Y.; Juang, R.H.; Chang, C.T.; Sung, H.Y. Purification and characterization of 5'-phosphodiesterase from barley rootlets (1993), Biochem. Mol. Biol. Int., 29, 1095-1102.
[Maruyama 1993a] Maruyama, E.; Iwamatsu, A.; Takashima, S. Purification and amino acid microsequencing of alkaline phosphodiesterase I from calf kidney (1993), Biochem. Mol. Biol. Int., 29, 579-586.
[Maruyama 1993b] Maruyama, E.; Takashima, S. Characterization of over-expressed alkaline phosphodiesterase I in tumor-derived fibroblasts from patients with neurofibromatosis (1993), Cell Biochem. Funct., 11, 271-277.
[Chohnan 1994] Chohnan, S.; Nagata, T.; Midorikawa, Y. Purification and characterization of a novel bifunctional enzyme, cyclic-ribonucleotide phosphomutase-5'-phosphodiesterase, from Aspergillus niger (1994), Biosci. Biotechnol. Biochem., 58, 250-255.
[Belli 1993] Belli, S.I.; van Driel, I.R.; Goding, J.W. Identification and characterization of a soluble form of the plasma cell membrane glycoprotein PC-1 (5'-nucleotide phosphodiesterase) (1993), Eur. J. Biochem., 217, 421-428.
[Belli 1994] Belli, S.I.; Goding, J.W. Biochemical characterization of human PC-1, an enzyme possessing alkaline phosphodiesterase I and nucleotide pyrophosphatase activities (1994), Eur. J. Biochem., 226, 433-443.
[Lopez-Gomez 1998] Lopez-Gomez, J.; Costas, M.J.; Meireles Ribeiro, J.; Fernandez, A.; Romero, A.; Avalos, M.; Cameselle, J.C. Glycine-enhanced inhibition of rat liver nucleotide pyrophosphatase/phosphodiesterase-I by EDTA: a full account of the reported inhibition by commercial preparations of acidic fibroblast growth factor (FGF-1) (1998), FEBS Lett., 421, 77-79.
[Uriarte 1995] Uriarte, M.; Stalmans, W.; Hickman, S.; Bollen, M. Regulation of purified hepatic PC-1 (phosphodiesterase-I/nucleotide pyrophosphatase) by threonine auto(de)phosphorylation and by binding of acidic fibroblast growth factor (1995), Biochem. J., 306, 271-277.
[Stefanovic 1995] Stefanovic, V.; Vlahovic, P.; Ardaillou, R. Characterization and control of expression of cell surface alkaline phosphodiesterase I activity in rat mesangial glomerular cells (1995), Renal Physiol. Biochem., 18, 12-20.
[Rebbe 1991] Rebbe, N.F.; Tong, B.D.; Finley, E.M.; Hickman, S. Identification of nucleotide pyrophosphatase/alkaline phosphodiesterase I activity associated with the mouse plasma cell differentiation antigen PC-1 (1991), Proc. Natl. Acad. Sci. USA, 88, 5192-5196.
[Luthje 1985] Luthje, J.; Ogilvie, A. Catabolism of Ap3A and Ap4A in human plasma. Purification and characterization of a glycoprotein complex with 5'-nucleotide phosphodiesterase activity (1985), Eur. J. Biochem., 149, 119-127.
[Udvardy 1970] Udvardy, J.; Marre, E.; Farkas, G.L. Purification and properties of a phosphodiesterase from Avena leaf tissues (1970), Biochim. Biophys. Acta, 206, 392-403.
[Wilson 1975] Wilson, C.M. Plant nucleases (1975), Annu. Rev. Plant Physiol., 26, 187-208.
[Kurosawa 1984] Kurosawa, S.i.; Hayashi, M.; Ishizawa, H. Purification and properties of alkaline phosphodiesterase from the fruit body of Flammulina velutipes (1984), Agric. Biol. Chem., 48, 299-305.
[Bollen 2000] Bollen, M.; Gijsbers, R.; Ceulemans, H.; Stalmans, W.; Stefan, C. Nucleotide pyrophosphatases/phosphodiesterases on the move (2000), Crit. Rev. Biochem. Mol. Biol., 35, 393-432.
[Bowman 2001] Bowman, K.J.; Pla, R.L.; Guichard, Y.; Farmer, P.B.; Jones, G.D. Evaluation of phosphodiesterase I-based protocols for the detection of multiply damaged sites in DNA: the detection of abasic, oxidative and alkylative tandem damage in DNA oligonucleotides (2001), Nucleic Acids Res., 29, E101.
[Kuznetsova 2005] Kuznetsova, E.; Proudfoot, M.; Sanders, S.A.; Reinking, J.; Savchenko, A.; Arrowsmith, C.H.; Edwards, A.M.; Yakunin, A.F. Enzyme genomics: Application of general enzymatic screens to discover new enzymes (2005), FEMS Microbiol. Rev., 29, 263-279.
[Chen 2004] Chen, S.; Yakunin, A.F.; Kuznetsova, E.; Busso, D.; Pufan, R.; Proudfoot, M.; Kim, R.; Kim, S.H. Structural and Functional Characterization of a Novel Phosphodiesterase from Methanococcus jannaschii (2004), J. Biol. Chem., 279, 31854-31862.
[Spaeth 2007] Spaeth, B.; Settele, F.; Schilling, O.; DAngelo, I.; Vogel, A.; Feldmann, I.; Meyer-Klaucke, W.; Marchfelder, A. Metal requirements and phosphodiesterase activity of tRNase Z enzymes (2007), Biochemistry, 46, 14742-14750.
[Miller 2007] Miller, D.J.; Shuvalova, L.; Evdokimova, E.; Savchenko, A.; Yakunin, A.F.; Anderson, W.F. Structural and biochemical characterization of a novel Mn2+-dependent phosphodiesterase encoded by the yfcE gene (2007), Protein Sci., 16, 1338-1348.
[Lassila 2008] Lassila, J.K.; Herschlag, D. Promiscuous sulfatase activity and thio-effects in a phosphodiesterase of the alkaline phosphatase superfamily (2008), Biochemistry, 47, 12853-12859.
[Hatch 2009] Hatch, N.E.; Franceschi, R.T. Osteoblast differentiation stage-specific expression of the pyrophosphate-generating enzyme PC-1 (2009), Cells Tissues Organs, 189, 65-69.
[Keene 2008] Keene, K.L.; Mychaleckyj, J.C.; Smith, S.G.; Leak, T.S.; Perlegas, P.S.; Langefeld, C.D.; Freedman, B.I.; Rich, S.S.; Bowden, D.W.; Sale, M.M. Association of the distal region of the ectonucleotide pyrophosphatase/phosphodiesterase 1 gene with type 2 diabetes in an African-American population enriched for nephropathy (2008), Diabetes, 57, 1057-1062.
[Goldfine 2008] Goldfine, I.D.; Maddux, B.A.; Youngren, J.F.; Reaven, G.; Accili, D.; Trischitta, V.; Vigneri, R.; Frittitta, L. The role of membrane glycoprotein plasma cell antigen 1/ectonucleotide pyrophosphatase phosphodiesterase 1 in the pathogenesis of insulin resistance and related abnormalities (2008), Endocr. Rev., 29, 62-75.
[Deikus 2008] Deikus, G.; Condon, C.; Bechhofer, D.H. Role of Bacillus subtilis RNase J1 endonuclease and 5'-exonuclease activities in trp leader RNA turnover (2008), J. Biol. Chem., 283, 17158-17167.
[Santoro 2009] Santoro, N.; Cirillo, G.; Lepore, M.G.; Palma, A.; Amato, A.; Savarese, P.; Marzuillo, P.; Grandone, A.; Perrone, L.; Del Giudice, E.M. Effect of the rs997509 polymorphism on the association between ectonucleotide pyrophosphatase phosphodiesterase 1 and metabolic syndrome and impaired glucose tolerance in childhood obesity (2009), J. Clin. Endocrinol. Metab., 94, 300-305.
[Takahama 2008] Takahama, Y.; Uto, H.; Kanmura, S.; Oketani, M.; Ido, A.; Kusumoto, K.; Hasuike, S.; Nagata, K.; Hayashi, K.; Stuver, S.; Okayama, A.; Tsubouchi, H. Association of a genetic polymorphism in ectonucleotide pyrophosphatase/phosphodiesterase 1 with hepatitis C virus infection and hepatitis C virus core antigen levels in subjects in a hyperendemic area of Japan (2008), J. Gastroenterol., 43, 942-950.
[Jonas 2008] Jonas, S.; van Loo, B.; Hyvoenen, M.; Hollfelder, F. A new member of the alkaline phosphatase superfamily with a formylglycine nucleophile: structural and kinetic characterisation of a phosphonate monoester hydrolase/phosphodiesterase from Rhizobium leguminosarum (2008), J. Mol. Biol., 384, 120-136.
[Yang 2009] Yang, X.C.; Sullivan, K.D.; Marzluff, W.F.; Dominski, Z. Studies of the 5' exonuclease and endonuclease activities of CPSF-73 in histone pre-mRNA processing (2009), Mol. Cell. Biol., 29, 31-42.
[Patel 2009] Patel, S.D.; Habeski, W.M.; Cheng, A.C.; de la Cruz, E.; Loh, C.; Kablaoui, N.M. Quinazolin-4-piperidin-4-methyl sulfamide PC-1 inhibitors: alleviating hERG interactions through structure based design (2009), Bioorg. Med. Chem. Lett., 19, 3339-3343.
[Laddha 2009] Laddha, S.S.; Bhatnagar, S.P. A new therapeutic approach in Parkinsons disease: some novel quinazoline derivatives as dual selective phosphodiesterase 1 inhibitors and anti-inflammatory agents (2009), Bioorg. Med. Chem., 17, 6796-6802.
[Li 2010] Li, Y.; Liu, J.; Hudson, M.; Kim, S.; Hatch, N.E. FGF2 promotes Msx2 stimulated PC-1 expression via Frs2/MAPK signaling (2010), J. Cell. Biochem., 111, 1346-1358.
[Ortiz-Capisano 2009] Ortiz-Capisano, M.C.; Liao, T.D.; Ortiz, P.A.; Beierwaltes, W.H. Calcium-dependent phosphodiesterase 1C inhibits renin release from isolated juxtaglomerular cells (2009), Am. J. Physiol. Regul. Integr. Comp. Physiol., 297, R1469-R1476.
[Shimizu 2009] Shimizu, K.; Murata, T.; Watanabe, Y.; Sato, C.; Morita, H.; Tagawa, T. Characterization of phosphodiesterase 1 in human malignant melanoma cell lines (2009), Anticancer Res., 29, 1119-1122.
[Khan 2009] Khan, K.M.; Fatima, N.; Rasheed, M.; Jalil, S.; Ambreen, N.; Perveen, S.; Choudhary, M.I. 1,3,4-Oxadiazole-2(3H)-thione and its analogues: a new class of non-competitive nucleotide pyrophosphatases/phosphodiesterases 1 inhibitors (2009), Bioorg. Med. Chem., 17, 7816-7822.
[Cygnar 2009] Cygnar, K.D.; Zhao, H. Phosphodiesterase 1C is dispensable for rapid response termination of olfactory sensory neurons (2009), Nat. Neurosci., 12, 454-462.
[Cai 2011] Cai, Y.; Miller, C.L.; Nagel, D.J.; Jeon, K.I.; Lim, S.; Gao, P.; Knight, P.A.; Yan, C. Cyclic nucleotide phosphodiesterase 1 regulates lysosome-dependent type I collagen protein degradation in vascular smooth muscle cells (2011), Arterioscler. Thromb. Vasc. Biol., 31, 616-623.
[Interthal 2011] Interthal, H.; Champoux, J.J. Effects of DNA and protein size on substrate cleavage by human tyrosyl-DNA phosphodiesterase 1 (2011), Biochem. J., 436, 559-566.
[Perego 2011] Perego, P.; Cossa, G.; Tinelli, S.; Corna, E.; Carenini, N.; Gatti, L.; De Cesare, M.; Ciusani, E.; Zunino, F.; Luison, E.; Canevari, S.; Zaffaroni, N.; Beretta, G.L. Role of tyrosyl-DNA phosphodiesterase 1 and inter-players in regulation of tumor cell sensitivity to topoisomerase I inhibition (2011), Biochem. Pharmacol., 83, 27-36.
[Aerts 2011] Aerts, I.; Grobben, B.; Van Ostade, X.; Slegers, H. Cyclic AMP-dependent down regulation of ecto-nucleotide pyrophosphatase/phosphodiesterase 1 (NPP1) in rat C6 glioma (2011), Eur. J. Pharmacol., 654, 1-9.
[Lebedeva 2011] Lebedeva, N.A.; Rechkunova, N.I.; Lavrik, O.I. AP-site cleavage activity of tyrosyl-DNA phosphodiesterase 1 (2011), FEBS Lett., 585, 683-686.
[Giachini 2011] Giachini, F.R.; Lima, V.V.; Carneiro, F.S.; Tostes, R.C.; Webb, R.C. Decreased cGMP level contributes to increased contraction in arteries from hypertensive rats: role of phosphodiesterase 1 (2011), Hypertension, 57, 655-663.
[Banerjee 2010] Banerjee, B.; Roy, A.; Sen, N.; Majumder, H.K. A tyrosyl DNA phosphodiesterase 1 from kinetoplastid parasite Leishmania donovani (LdTdp1) capable of removing topo I-DNA covalent complexes (2010), Mol. Microbiol., 78, 119-137.
[Fehr 2010] Fehr, M.; Baechler, S.; Kropat, C.; Mielke, C.; Boege, F.; Pahlke, G.; Marko, D. Repair of DNA damage induced by the mycotoxin alternariol involves tyrosyl-DNA phosphodiesterase 1 (2010), Mycotoxin Res., 26, 247-256.
[Kaneko 2011] Kaneko, K.; Yamada, C.; Yanagida, A.; Koshu, T.; Umezawa, Y.; Itoh, K.; Hori, H.; Mitsui, T. Differential localizations and functions of rice nucleotide pyrophosphatase/phosphodiesterase isozymes 1 and 3 (2011), Plant Biotechnol., 28, 69-76.
[Lee 2010] Lee, S.Y.; Kim, H.; Hwang, H.J.; Jeong, Y.M.; Na, S.H.; Woo, J.C.; Kim, S.G. Identification of tyrosyl-DNA phosphodiesterase as a novel DNA damage repair enzyme in Arabidopsis (2010), Plant Physiol., 154, 1460-1469.
[Conda-Sheridan 2013] Conda-Sheridan, M.; Reddy, P.V.; Morrell, A.; Cobb, B.T.; Marchand, C.; Agama, K.; Chergui, A.; Renaud, A.; Stephen, A.G.; Bindu, L.K.; Pommier, Y.; Cushman, M. Synthesis and biological evaluation of indenoisoquinolines that inhibit both tyrosyl-DNA phosphodiesterase I (Tdp1) and topoisomerase I (Top1) (2013), J. Med. Chem., 56, 182-200.
[Lebedeva 2012] Lebedeva, N.A.; Rechkunova, N.I.; El-Khamisy, S.F.; Lavrik, O.I. Tyrosyl-DNA phosphodiesterase 1 initiates repair of apurinic/apyrimidinic sites (2012), Biochimie, 94, 1749-1753.
[Lebedeva 2013] Lebedeva, N.A.; Rechkunova, N.I.; Ishchenko, A.A.; Saparbaev, M.; Lavrik, O.I. The mechanism of human tyrosyl-DNA phosphodiesterase 1 in the cleavage of AP site and its synthetic analogs (2013), DNA Repair, 12, 1037-1042.
[Comeaux 2014] Comeaux, E.Q.; van Waardenburg, R.C. Tyrosyl-DNA phosphodiesterase I resolves both naturally and chemically induced DNA adducts and its potential as a therapeutic target (2014), Drug Metab. Rev., 46, 494-507.
[Murai 2012] Murai, J.; Huang, S.Y.; Das, B.B.; Dexheimer, T.S.; Takeda, S.; Pommier, Y. Tyrosyl-DNA phosphodiesterase 1 (TDP1) repairs DNA damage induced by topoisomerases I and II and base alkylation in vertebrate cells (2012), J. Biol. Chem., 287, 12848-12857.
[Traini 2014] Traini, M.; Quinn, C.M.; Sandoval, C.; Johansson, E.; Schroder, K.; Kockx, M.; Meikle, P.J.; Jessup, W.; Kritharides, L. Sphingomyelin phosphodiesterase-like 3A (SMPDL3A) is a novel nucleotide phosphodiesterase regulated by cholesterol in human macrophages (2014), J. Biol. Chem., 289, 32895-32913.
[Nguyen 2012] Nguyen, T.X.; Morrell, A.; Conda-Sheridan, M.; Marchand, C.; Agama, K.; Bermingham, A.; Bermingam, A.; Stephen, A.G.; Chergui, A.; Naumova, A.; Fisher, R.; OKeefe, B.R.; Pommier, Y.; Cushman, M. Synthesis and biological evaluation of the first dual tyrosyl-DNA phosphodiesterase I (Tdp1)-topoisomerase I (Top1) inhibitors (2012), J. Med. Chem., 55, 4457-4478.
[Lv 2014] Lv, P.C.; Agama, K.; Marchand, C.; Pommier, Y.; Cushman, M. Design, synthesis, and biological evaluation of O-2-modified indenoisoquinolines as dual topoisomerase I-tyrosyl-DNA phosphodiesterase I inhibitors (2014), J. Med. Chem., 57, 4324-4336.
[Nadel 2014] Nadel, Y.; Lecka, J.; Gilad, Y.; Ben-David, G.; Foerster, D.; Reiser, G.; Kenigsberg, S.; Camden, J.; Weisman, G.A.; Senderowitz, H.; Sevigny, J.; Fischer, B. Highly potent and selective ectonucleotide pyrophosphatase/phosphodiesterase I inhibitors based on an adenosine 5-(alpha or gamma)-thio-(alpha,beta- or beta,gamma)-methylenetriphosphate scaffold (2014), J. Med. Chem., 57, 4677-4691.
[Guo 2014] Guo, D.; Dexheimer, T.S.; Pommier, Y.; Nash, H.A. Neuroprotection and repair of 3-blocking DNA ends by glaikit (gkt) encoding Drosophila tyrosyl-DNA phosphodiesterase 1 (TDP1) (2014), Proc. Natl. Acad. Sci. USA, 111, 15816-15820.
[Zakharenko 2015] Zakharenko, A.; Khomenko, T.; Zhukova, S.; Koval, O.; Zakharova, O.; Anarbaev, R.; Lebedeva, N.; Korchagina, D.; Komarova, N.; Vasiliev, V.; Reynisson, J.; Volcho, K.; Salakhutdinov, N.; Lavrik, O. Synthesis and biological evaluation of novel tyrosyl-DNA phosphodiesterase 1 inhibitors with a benzopentathiepine moiety (2015), Bioorg. Med. Chem., 23, 2044-2052 .
[Khomenko 2016] Khomenko, T.; Zakharenko, A.; Odarchenko, T.; Arabshahi, H.J.; Sannikova, V.; Zakharova, O.; Korchagina, D.; Reynisson, J.; Volcho, K.; Salakhutdinov, N.; Lavrik, O. New inhibitors of tyrosyl-DNA phosphodiesterase I (Tdp 1) combining 7-hydroxycoumarin and monoterpenoid moieties (2016), Bioorg. Med. Chem., 24, 5573-5581 .
[Bautista Nino 2015] Bautista Nino, P.K.; Durik, M.; Danser, A.H.; de Vries, R.; Musterd-Bhaggoe, U.M.; Meima, M.E.; Kavousi, M.; Ghanbari, M.; Hoeijmakers, J.H.; O'Donnell, C.J.; Franceschini, N.; Janssen, G.M.; De Mey, J.G.; Liu, Y.; Shanahan, C.M.; Franco, O.H.; Dehghan, A.; Roks, A.J. Phosphodiesterase 1 regulation is a key mechanism in vascular aging (2015), Clin. Sci., 129, 1061-1075 .
[Comeaux 2015] Comeaux, E.Q.; Cuya, S.M.; Kojima, K.; Jafari, N.; Wanzeck, K.C.; Mobley, J.A.; Bjornsti, M.A.; van Waardenburg, R.C. Tyrosyl-DNA phosphodiesterase I catalytic mutants reveal an alternative nucleophile that can catalyze substrate cleavage (2015), J. Biol. Chem., 290, 6203-6214 .
[Li-Zhulanov 2018] Li-Zhulanov, N.S.; Zakharenko, A.L.; Chepanova, A.A.; Patel, J.; Zafar, A.; Volcho, K.P.; Salakhutdinov, N.F.; Reynisson, J.; Leung, I.K.H.; Lavrik, O.I. A novel class of tyrosyl-DNA phosphodiesterase 1 inhibitors that contains the octahydro-2H-chromen-4-ol scaffold (2018), Molecules, 23, E2468 .
[Borda 2015] Borda, M.A.; Palmitelli, M.; Veron, G.; Gonzalez-Cid, M.; de Campos Nebel, M. Tyrosyl-DNA-phosphodiesterase I (TDP1) participates in the removal and repair of stabilized-Top2alpha cleavage complexes in human cells (2015), Mutat. Res., 781, 37-48 .
[Cuya 2016] Cuya, S.M.; Comeaux, E.Q.; Wanzeck, K.; Yoon, K.J.; van Waardenburg, R.C. Dysregulated human tyrosyl-DNA phosphodiesterase I acts as cellular toxin (2016), Oncotarget, 7, 86660-86674 .
[Rechkunova 2015] Rechkunova, N.; Lebedeva, N.; Lavrik, O. Tyrosyl-DNA phosphodiesterase 1 is a new player in repair of apurinic/apyrimidinic sites (2015), Russ. J. Bioorg. Chem., 41, 474-480 .
[Nale 2016] Nale, S.; Jadhav, V. Synthesis of tyrosyl-DNA phosphodiesterase I inhibitors (2016), Tetrahedron Lett., 57, 2652-2654 .